Organism: Brucella abortus biovar 1 (strain 9-941)

Member: Bifunctional protein FolD, gene folD (BruAb2_0451), UniProt Q578R0, EC 1.5.1.5, 3.5.4.9
  (6R)-5,10-methylene-5,6,7,8-tetrahydrofolate + NADP(+) = (6R)-5,10-methenyltetrahydrofolate + NADPH [RHEA:22812]
  (6R)-5,10-methenyltetrahydrofolate + H2O = (6R)-10-formyltetrahydrofolate + H(+) [RHEA:23700]
  Function: Catalyzes the oxidation of 5,10-methylenetetrahydrofolate to 5,10-methenyltetrahydrofolate and then the hydrolysis of 5,10-methenyltetrahydrofolate to 10-formyltetrahydrofolate.
  Evidence for the pathway: by sequence model
Member: Serine hydroxymethyltransferase, gene glyA (BruAb1_0781), UniProt Q57DY5, EC 2.1.2.1
  (6R)-5,10-methylene-5,6,7,8-tetrahydrofolate + glycine + H2O = (6S)-5,6,7,8-tetrahydrofolate + L-serine [RHEA:15481]
  Cofactors: pyridoxal 5'-phosphate
  Location: Cytoplasm
  Function: Catalyzes the reversible interconversion of serine and glycine with tetrahydrofolate (THF) serving as the one-carbon carrier. This reaction serves as the major source of one-carbon groups required for the biosynthesis of purines, thymidylate, methionine, and other important biomolecules. Also exhibits THF-independent aldolase activity toward beta-hydroxyamino acids, producing glycine and aldehydes, via a retro-aldol mechanism.
  Evidence for the pathway: by sequence model

Pathway: tetrahydrofolate interconversion (one-carbon metabolism) in Brucella abortus biovar 1 (strain 9-941).
